Curated chemical-gene interactions, Comparative Toxicogenomics Database (part 6 of 6)
Organism: Homo sapiens

- 3-N-1(spermine)-7, 24-dihydroxy-5-cholestane 24-sulfate inhibits the reaction [[Palmitic Acid co-treated with the compound] results in increased mitochondrial fission], in Hep G2 Cells, Mitochondria (PMID 32369900)
- [Palmitic Acid co-treated with the compound] results in increased mitochondrial fission, in Hep G2 Cells, Mitochondria (PMID 32369900)
- 3-N-1(spermine)-7, 24-dihydroxy-5-cholestane 24-sulfate inhibits the reaction [[Palmitic Acid co-treated with the compound] results in decreased mitochondrial fusion], in Hep G2 Cells, Mitochondria (PMID 32369900)
- [Palmitic Acid co-treated with the compound] results in decreased mitochondrial fusion, in Hep G2 Cells, Mitochondria (PMID 32369900)
- Metformin inhibits the reaction [the compound affects mitophagy], in Hep G2 Cells (PMID 36592823)
- the compound affects mitophagy, in Hep G2 Cells (PMID 36592823)
- qidan inhibits the reaction [the compound affects mitophagy], in Hep G2 Cells (PMID 36592823)
- N-(oxo-5,6-dihydrophenanthridin-2-yl)-N,N-dimethylacetamide hydrochloride inhibits the reaction [the compound results in decreased NAD biosynthetic process], in Hep G2 Cells, Intracellular Space (PMID 25536389)
- the compound results in decreased NAD biosynthetic process, in Hep G2 Cells, Intracellular Space (PMID 25536389)
- [[Vehicle Emissions results in increased abundance of Particulate Matter] which co-treated with the compound] results in decreased NADH dehydrogenase (ubiquinone) activity, in Hep G2 Cells, Mitochondria (PMID 31340670)
- the compound results in increased necrotic cell death, in Kidney Tubules, Proximal, Cell Line (PMID 36273635)
- PGAM5 protein promotes the reaction [the compound results in increased necrotic cell death], in Kidney Tubules, Proximal, Cell Line (PMID 36273635)
- Diethylhexyl Phthalate promotes the reaction [the compound results in increased negative regulation of cell growth], in Hep G2 Cells (PMID 27996362)
- the compound results in increased negative regulation of cell growth, in Hep G2 Cells (PMID 27996362)
- the compound results in increased negative regulation of cell population proliferation, in Kidney Tubules, Proximal, Cell Line (PMID 36273635)
- necrostatin-1 inhibits the reaction [the compound results in increased negative regulation of mitochondrial membrane potential], in Kidney Tubules, Proximal, Cell Line (PMID 36273635)
- the compound results in increased negative regulation of mitochondrial membrane potential, in Kidney Tubules, Proximal, Cell Line (PMID 36273635)
- PGAM5 protein promotes the reaction [the compound results in increased negative regulation of mitochondrial membrane potential], in Kidney Tubules, Proximal, Cell Line (PMID 36273635)
- necrostatin-1 inhibits the reaction [the compound results in increased negative regulation of mitophagy], in Kidney Tubules, Proximal, Cell Line (PMID 36273635)
- the compound results in increased negative regulation of mitophagy, in Kidney Tubules, Proximal, Cell Line (PMID 36273635)
- PGAM5 protein promotes the reaction [the compound results in increased negative regulation of mitophagy], in Kidney Tubules, Proximal, Cell Line (PMID 36273635)
- [Palmitic Acid co-treated with the compound] results in increased organelle fusion, in Liver, Cell Line, Tumor, Lipid Droplets (PMID 30547786)
- the compound affects plasma membrane organization, in HCT116 Cells (PMID 37117602)
- 3-N-1(spermine)-7, 24-dihydroxy-5-cholestane 24-sulfate inhibits the reaction [[Palmitic Acid co-treated with the compound] results in increased positive regulation of apoptotic process], in Hep G2 Cells (PMID 32369900)
- necrostatin-1 inhibits the reaction [the compound results in increased positive regulation of apoptotic process], in Kidney Tubules, Proximal, Cell Line (PMID 36273635)
- the compound results in increased positive regulation of apoptotic process, in Kidney Tubules, Proximal, Cell Line (PMID 36273635)
- [Palmitic Acid co-treated with the compound] results in increased positive regulation of apoptotic process, in Hep G2 Cells (PMID 32369900)
- the compound results in increased positive regulation of autophagy, in Kidney Tubules, Proximal, Cell Line (PMID 36273635)
- the compound results in increased positive regulation of cell death, in Kidney Tubules, Proximal, Cell Line (PMID 36273635)
- [the compound co-treated with Palmitic Acid] results in increased positive regulation of cholesterol import, in Hep G2 Cells (PMID 38103844)
- 3-N-1(spermine)-7, 24-dihydroxy-5-cholestane 24-sulfate inhibits the reaction [[Palmitic Acid co-treated with the compound] results in increased positive regulation of cysteine-type endopeptidase activity involved in apoptotic process], in Hep G2 Cells (PMID 32369900)
- [Palmitic Acid co-treated with the compound] results in increased positive regulation of cysteine-type endopeptidase activity involved in apoptotic process, in Hep G2 Cells (PMID 32369900)
- [Pesticides results in increased positive regulation of fatty acid biosynthetic process] which results in increased abundance of the compound, in Liver (PMID 27203212)
- [Fenofibrate results in increased positive regulation of fatty acid oxidation] which results in increased oxidation of the compound, in Hep G2 Cells (PMID 24752549)
- [linalool results in increased positive regulation of fatty acid oxidation] which results in increased oxidation of the compound, in Hep G2 Cells (PMID 24752549)
- [mancozeb co-treated with the compound co-treated with Linoleic Acid] results in increased positive regulation of lipid storage, in Hep G2 Cells (PMID 27016407)
- [the compound co-treated with Linoleic Acid] results in increased positive regulation of lipid storage, in Hep G2 Cells (PMID 27016407)
- [the compound co-treated with Palmitic Acid] results in increased positive regulation of lipid storage, in Hepatocytes, Cell Line (PMID 26187275)
- [the compound co-treated with Palmitic Acid] results in increased positive regulation of lipid storage, in Hepatic Stellate Cells, Cell Line (PMID 26187275)
- [Palmitic Acid co-treated with the compound] results in increased positive regulation of lipid storage, in Liver, Hepatocytes (PMID 35337807)
- alisol B 23-acetate inhibits the reaction [[the compound results in increased positive regulation of long-chain fatty acid import into cell] which results in increased abundance of the compound], in Hep G2 Cells (PMID 35028165)
- alisol B inhibits the reaction [[the compound results in increased positive regulation of long-chain fatty acid import into cell] which results in increased abundance of the compound], in Hep G2 Cells (PMID 35028165)
- alisol C 23-acetate inhibits the reaction [[the compound results in increased positive regulation of long-chain fatty acid import into cell] which results in increased abundance of the compound], in Hep G2 Cells (PMID 35028165)
- [the compound results in increased positive regulation of long-chain fatty acid import into cell] which results in increased abundance of the compound, in Hep G2 Cells (PMID 35028165)
- the compound results in increased positive regulation of necroptotic process, in Kidney Tubules, Proximal, Cell Line (PMID 36273635)
- 3-N-1(spermine)-7, 24-dihydroxy-5-cholestane 24-sulfate inhibits the reaction [[[Palmitic Acid co-treated with the compound] results in increased positive regulation of reactive oxygen species biosynthetic process] which results in increased abundance of Reactive Oxygen Species], in Hep G2 Cells (PMID 32369900)
- necrostatin-1 inhibits the reaction [the compound results in increased positive regulation of reactive oxygen species biosynthetic process], in Kidney Tubules, Proximal, Cell Line (PMID 36273635)
- the compound results in increased positive regulation of reactive oxygen species biosynthetic process, in Kidney Tubules, Proximal, Cell Line (PMID 36273635)
- [[Palmitic Acid co-treated with the compound] results in increased positive regulation of reactive oxygen species biosynthetic process] which results in increased abundance of Reactive Oxygen Species, in Hep G2 Cells (PMID 32369900)
- PGAM5 protein promotes the reaction [the compound results in increased positive regulation of reactive oxygen species biosynthetic process], in Kidney Tubules, Proximal, Cell Line (PMID 36273635)
- [Palmitic Acid co-treated with the compound] results in increased positive regulation of response to endoplasmic reticulum stress, in Liver, Cell Line, Tumor (PMID 30547786)
- INS protein inhibits the reaction [the compound results in increased positive regulation of sequestering of triglyceride], in Hepatocytes, Cell Line, Tumor (PMID 26739624)
- the compound results in increased positive regulation of sequestering of triglyceride, in Hepatocytes, Cell Line, Tumor (PMID 26739624)
- [the compound co-treated with Palmitic Acid] results in increased positive regulation of triglyceride biosynthetic process, in Hep G2 Cells (PMID 38103844)
- the compound results in increased positive regulation of triglyceride biosynthetic process, in Hep G2 Cells (PMID 31004931)
- the compound inhibits the reaction [[TVB-3664 co-treated with trametinib] results in increased positive regulation of unsaturated fatty acid biosynthetic process], in Melanocytes, Cell Line, Tumor (PMID 37072838)
- Escin inhibits the reaction [[[Palmitic Acid co-treated with the compound] affects protein import into nucleus] which results in increased import of NFE2L2 protein], in Hep G2 Cells (PMID 36905866)
- the compound inhibits the reaction [[Particulate Matter affects protein import into nucleus] which results in increased import of AHR protein], in HaCaT Cells (PMID 38456238)
- the compound inhibits the reaction [[Particulate Matter affects protein import into nucleus] which results in increased import of RELA protein], in HaCaT Cells (PMID 38456238)
- [Palmitic Acid co-treated with the compound] affects protein import into nucleus, in Hep G2 Cells (PMID 36905866)
- [[Palmitic Acid co-treated with the compound] affects protein import into nucleus] which results in increased import of NFE2L2 protein, in Hep G2 Cells (PMID 36905866)
- [[NAD co-treated with the compound] results in increased activity of PARP1 protein] which results in increased protein poly-ADP-ribosylation, in Hep G2 Cells (PMID 25536389)
- [NAD co-treated with the compound] results in increased protein poly-ADP-ribosylation, in Hep G2 Cells (PMID 25536389)
- N-(oxo-5,6-dihydrophenanthridin-2-yl)-N,N-dimethylacetamide hydrochloride inhibits the reaction [[[NAD co-treated with the compound] results in increased activity of PARP1 protein] which results in increased protein poly-ADP-ribosylation], in Hep G2 Cells (PMID 25536389)
- N-(oxo-5,6-dihydrophenanthridin-2-yl)-N,N-dimethylacetamide hydrochloride inhibits the reaction [[NAD co-treated with the compound] results in increased protein poly-ADP-ribosylation], in Hep G2 Cells (PMID 25536389)
- N-(oxo-5,6-dihydrophenanthridin-2-yl)-N,N-dimethylacetamide hydrochloride inhibits the reaction [[the compound results in increased activity of PARP1 protein] which results in increased protein poly-ADP-ribosylation], in Hep G2 Cells (PMID 25536389)
- N-(oxo-5,6-dihydrophenanthridin-2-yl)-N,N-dimethylacetamide hydrochloride inhibits the reaction [the compound results in increased protein poly-ADP-ribosylation], in Hep G2 Cells (PMID 25536389)
- [the compound results in increased activity of PARP1 protein] which results in increased protein poly-ADP-ribosylation, in Hep G2 Cells (PMID 25536389)
- the compound results in increased protein poly-ADP-ribosylation, in Hep G2 Cells (PMID 25536389)
- dorsomorphin inhibits the reaction [gastrodin inhibits the reaction [the compound results in increased reactive oxygen species biosynthetic process]], in Liver, Cell Line (PMID 26634892)
- gastrodin inhibits the reaction [the compound results in increased reactive oxygen species biosynthetic process], in Liver, Cell Line (PMID 26634892)
- the compound results in increased reactive oxygen species biosynthetic process, in Liver, Cell Line (PMID 26634892)
- the compound results in increased reactive oxygen species biosynthetic process, in Hep G2 Cells (PMID 25536389)
- Escin inhibits the reaction [[[Palmitic Acid co-treated with the compound] affects reactive oxygen species metabolic process] which results in increased abundance of Reactive Oxygen Species], in Hep G2 Cells (PMID 36905866)
- ginkgolide B inhibits the reaction [[[Palmitic Acid co-treated with the compound] affects reactive oxygen species metabolic process] which results in increased abundance of Reactive Oxygen Species], in Hep G2 Cells (PMID 32976958)
- Metformin inhibits the reaction [[the compound affects reactive oxygen species metabolic process] which results in increased abundance of Reactive Oxygen Species], in Hep G2 Cells (PMID 36592823)
- NFE2L2 protein affects the reaction [ginkgolide B inhibits the reaction [[[Palmitic Acid co-treated with the compound] affects reactive oxygen species metabolic process] which results in increased abundance of Reactive Oxygen Species]], in Hep G2 Cells (PMID 32976958)
- the compound affects reactive oxygen species metabolic process, in Kidney Tubules, Proximal, Cell Line (PMID 31686351)
- the compound affects reactive oxygen species metabolic process, in Hep G2 Cells (PMID 36592823)
- [the compound affects reactive oxygen species metabolic process] which results in increased abundance of Reactive Oxygen Species, in Kidney Tubules, Proximal, Cell Line (PMID 31686351)
- [the compound affects reactive oxygen species metabolic process] which results in increased abundance of Reactive Oxygen Species, in Hep G2 Cells (PMID 36592823)
- [the compound co-treated with Palmitic Acid] promotes the reaction [Soot results in increased reactive oxygen species metabolic process], in Hep G2 Cells (PMID 24121055)
- the compound inhibits the reaction [[Particulate Matter results in increased reactive oxygen species metabolic process] which results in increased abundance of Reactive Oxygen Species], in HaCaT Cells, Intracellular Space (PMID 38456238)
- [Palmitic Acid co-treated with the compound] affects reactive oxygen species metabolic process, in Hep G2 Cells (PMID 32976958, 36905866)
- [[Palmitic Acid co-treated with the compound] affects reactive oxygen species metabolic process] which results in increased abundance of Reactive Oxygen Species, in Hep G2 Cells (PMID 32976958, 36905866)
- PINK1 protein affects the reaction [[the compound affects reactive oxygen species metabolic process] which results in increased abundance of Reactive Oxygen Species], in Hep G2 Cells (PMID 36592823)
- qidan inhibits the reaction [[the compound affects reactive oxygen species metabolic process] which results in increased abundance of Reactive Oxygen Species], in Hep G2 Cells (PMID 36592823)
- [Zoledronic Acid results in decreased regulation of fatty acid metabolic process] which results in increased abundance of the compound, in Kidney Tubules, Proximal, Epithelial Cells, Cell Line (PMID 28871336)
- 3-N-1(spermine)-7, 24-dihydroxy-5-cholestane 24-sulfate inhibits the reaction [[Palmitic Acid co-treated with the compound] affects regulation of mitochondrial membrane permeability involved in apoptotic process], in Hep G2 Cells, Mitochondria (PMID 32369900)
- [Palmitic Acid co-treated with the compound] affects regulation of mitochondrial membrane permeability involved in apoptotic process, in Hep G2 Cells, Mitochondria (PMID 32369900)
- the compound affects regulation of mitochondrial membrane potential, in Kidney Tubules, Proximal, Cell Line, Mitochondria (PMID 31686351)
- the compound affects regulation of mitochondrial membrane potential, in Hep G2 Cells, Mitochondria (PMID 36592823)
- [the compound co-treated with Palmitic Acid] affects regulation of mitochondrial membrane potential, in Liver, Cell Line, Mitochondria (PMID 37046073)
- PINK1 protein affects the reaction [the compound affects regulation of mitochondrial membrane potential], in Hep G2 Cells, Mitochondria (PMID 36592823)
- the compound promotes the reaction [Guanosine 5'-O-(3-Thiotriphosphate) results in increased serotonin secretion by platelet], in Blood Platelets (PMID 8928743)
- the compound inhibits the reaction [fatostatin promotes the reaction [Vemurafenib results in increased superoxide anion generation]], in Skin, Cell Line, Tumor, Mitochondria (PMID 29950559)
- the compound inhibits the reaction [Vemurafenib promotes the reaction [fatostatin results in increased superoxide anion generation]], in Skin, Cell Line, Tumor, Mitochondria (PMID 29950559)
- dorsomorphin inhibits the reaction [gastrodin inhibits the reaction [the compound results in decreased superoxide dismutase activity]], in Liver, Cell Line (PMID 26634892)
- gastrodin inhibits the reaction [the compound results in decreased superoxide dismutase activity], in Liver, Cell Line (PMID 26634892)
- ginkgolide B inhibits the reaction [[Palmitic Acid co-treated with the compound] results in decreased superoxide dismutase activity], in Hep G2 Cells (PMID 32976958)
- [the compound co-treated with Dibutyl Phthalate] results in decreased superoxide dismutase activity, in Hep G2 Cells (PMID 33508418)
- the compound results in decreased superoxide dismutase activity, in Liver, Cell Line (PMID 26634892)
- [Palmitic Acid co-treated with the compound] results in decreased superoxide dismutase activity, in Hep G2 Cells (PMID 32976958)
- Farnesol analog inhibits the reaction [the compound results in increased triglyceride biosynthetic process], in Liver, Cell Line, Tumor (PMID 30611723)
- gardenin A inhibits the reaction [[the compound co-treated with Palmitic Acid] results in increased triglyceride biosynthetic process], in Hep G2 Cells (PMID 28351695)
- gastrodin inhibits the reaction [the compound results in increased triglyceride biosynthetic process], in Liver, Cell Line (PMID 26634892)
- [the compound co-treated with Palmitic Acid] results in increased triglyceride biosynthetic process, in Hep G2 Cells (PMID 28351695)
- [the compound co-treated with Palmitic Acid] results in increased triglyceride biosynthetic process, in Hepatocytes, Cell Line (PMID 30989312)
- the compound results in increased triglyceride biosynthetic process, in Liver, Cell Line (PMID 26634892)
- the compound results in increased triglyceride biosynthetic process, in Liver, Cell Line, Tumor (PMID 30611723)
- [[Vehicle Emissions results in increased abundance of Particulate Matter] which co-treated with the compound] results in increased triglyceride biosynthetic process, in Hep G2 Cells (PMID 31340670)
- Benzo(a)pyrene inhibits the reaction [Estradiol inhibits the reaction [[the compound affects triglyceride metabolic process] which results in increased abundance of Triglycerides]], in Hep G2 Cells (PMID 31730885)
- benzyloxycarbonyltyrosyl-valyl-alanyl-aspartic acid fluoromethyl ketone inhibits the reaction [perfluorodecanoic acid promotes the reaction [[the compound affects triglyceride metabolic process] which results in increased abundance of Triglycerides]], in Hep G2 Cells, Intracellular Space (PMID 36423729)
- Cholecalciferol inhibits the reaction [Tamoxifen promotes the reaction [[the compound affects triglyceride metabolic process] which results in increased abundance of Triglycerides]], in Hep G2 Cells (PMID 38191086)
- cyhalothrin promotes the reaction [[the compound affects triglyceride metabolic process] which results in increased abundance of Triglycerides], in Hepatocytes, Cell Line (PMID 36529352)
- Diosgenin inhibits the reaction [MTOR protein promotes the reaction [[[the compound co-treated with Palmitic Acid] affects triglyceride metabolic process] which results in increased abundance of Triglycerides]], in Hep G2 Cells (PMID 39536891)
- Diosgenin inhibits the reaction [[[the compound co-treated with Palmitic Acid] affects triglyceride metabolic process] which results in increased abundance of Triglycerides], in Hep G2 Cells (PMID 39536891)
- Escin inhibits the reaction [[[Palmitic Acid co-treated with the compound] affects triglyceride metabolic process] which results in increased abundance of Triglycerides], in Hep G2 Cells (PMID 36905866)
- Estradiol inhibits the reaction [[the compound affects triglyceride metabolic process] which results in increased abundance of Triglycerides], in Hep G2 Cells (PMID 31730885, 38191086)
- ginkgolide B inhibits the reaction [[[Palmitic Acid co-treated with the compound] affects triglyceride metabolic process] which results in increased abundance of Triglycerides], in Hep G2 Cells (PMID 32976958)
- intybin inhibits the reaction [[[[Palmitic Acid co-treated with the compound] results in increased abundance of Fatty Acids, Nonesterified] which affects triglyceride metabolic process] which results in increased abundance of Triglycerides], in Hep G2 Cells (PMID 36055749)
- isosilybin inhibits the reaction [[[the compound co-treated with Palmitic Acid] affects triglyceride metabolic process] which results in increased abundance of Triglycerides], in Hep G2 Cells (PMID 36347319)
- lactucin inhibits the reaction [[[[Palmitic Acid co-treated with the compound] results in increased abundance of Fatty Acids, Nonesterified] which affects triglyceride metabolic process] which results in increased abundance of Triglycerides], in Hep G2 Cells (PMID 36055749)
- Metformin inhibits the reaction [cyhalothrin promotes the reaction [[the compound affects triglyceride metabolic process] which results in increased abundance of Triglycerides]], in Hepatocytes, Cell Line (PMID 36529352)
- Metformin inhibits the reaction [[the compound affects triglyceride metabolic process] which results in increased abundance of Triglycerides], in Hep G2 Cells (PMID 36592823)
- MTOR protein inhibits the reaction [Diosgenin inhibits the reaction [[[the compound co-treated with Palmitic Acid] affects triglyceride metabolic process] which results in increased abundance of Triglycerides]], in Hep G2 Cells (PMID 39536891)
- MTOR protein promotes the reaction [[[the compound co-treated with Palmitic Acid] affects triglyceride metabolic process] which results in increased abundance of Triglycerides], in Hep G2 Cells (PMID 39536891)
- the compound affects triglyceride metabolic process, in Hep G2 Cells (PMID 31730885, 36592823, 38191086)
- the compound affects triglyceride metabolic process, in Hepatocytes, Cell Line, Transformed, Spheroids, Cellular (PMID 34762139)
- the compound affects triglyceride metabolic process, in Hepatocytes, Cell Line (PMID 36529352)
- the compound affects triglyceride metabolic process, in Hep G2 Cells, Intracellular Space (PMID 36423729)
- [the compound affects triglyceride metabolic process] which results in increased abundance of Triglycerides, in Hep G2 Cells (PMID 31730885, 36592823, 38191086)
- [the compound affects triglyceride metabolic process] which results in increased abundance of Triglycerides, in Hepatocytes, Cell Line, Transformed, Spheroids, Cellular (PMID 34762139)
- [the compound affects triglyceride metabolic process] which results in increased abundance of Triglycerides, in Hepatocytes, Cell Line (PMID 36529352)
- [the compound affects triglyceride metabolic process] which results in increased abundance of Triglycerides, in Hep G2 Cells, Intracellular Space (PMID 36423729)
- [the compound co-treated with Palmitic Acid] affects triglyceride metabolic process, in Hepatocytes, Cells, Cultured (PMID 39423997)
- [the compound co-treated with Palmitic Acid] affects triglyceride metabolic process, in Hep G2 Cells (PMID 39536891)
- [[the compound co-treated with Palmitic Acid] affects triglyceride metabolic process] which results in increased abundance of Triglycerides, in Hep G2 Cells (PMID 36347319, 39536891)
- [[the compound co-treated with Palmitic Acid] affects triglyceride metabolic process] which results in increased abundance of Triglycerides, in Hepatocytes, Cells, Cultured (PMID 39423997)
- [Palmitic Acid co-treated with the compound] affects triglyceride metabolic process, in Hep G2 Cells (PMID 32976958, 36905866)
- [Palmitic Acid co-treated with the compound] affects triglyceride metabolic process, in Liver, Cell Line, Tumor (PMID 38117326)
- [[Palmitic Acid co-treated with the compound] affects triglyceride metabolic process] which results in increased abundance of Triglycerides, in Hep G2 Cells (PMID 32976958)
- [[Palmitic Acid co-treated with the compound] results in increased abundance of Fatty Acids, Nonesterified] which affects triglyceride metabolic process, in Hep G2 Cells (PMID 36055749)
- [[[Palmitic Acid co-treated with the compound] results in increased abundance of Fatty Acids, Nonesterified] which affects triglyceride metabolic process] which results in increased abundance of Triglycerides, in Hep G2 Cells (PMID 36055749)
- [[Palmitic Acid co-treated with the compound] results in increased triglyceride metabolic process] which results in increased abundance of Triglycerides, in Hep G2 Cells (PMID 36905866)
- [[Palmitic Acid deficiency co-treated with the compound] affects triglyceride metabolic process] which results in increased abundance of Triglycerides, in Liver, Cell Line, Tumor (PMID 38117326)
- perfluorodecanoic acid promotes the reaction [[the compound affects triglyceride metabolic process] which results in increased abundance of Triglycerides], in Hep G2 Cells, Intracellular Space (PMID 36423729)
- PINK1 protein affects the reaction [[the compound affects triglyceride metabolic process] which results in increased abundance of Triglycerides], in Hep G2 Cells (PMID 36592823)
- qidan inhibits the reaction [[the compound affects triglyceride metabolic process] which results in increased abundance of Triglycerides], in Hep G2 Cells (PMID 36592823)
- SREBF1 protein affects the reaction [[the compound affects triglyceride metabolic process] which results in increased abundance of Triglycerides], in Hep G2 Cells (PMID 38191086)
- SREBF1 protein affects the reaction [Tamoxifen promotes the reaction [[the compound affects triglyceride metabolic process] which results in increased abundance of Triglycerides]], in Hep G2 Cells (PMID 38191086)
- Tamoxifen promotes the reaction [[the compound affects triglyceride metabolic process] which results in increased abundance of Triglycerides], in Hep G2 Cells (PMID 38191086)
- VDR protein affects the reaction [Cholecalciferol inhibits the reaction [Tamoxifen promotes the reaction [[the compound affects triglyceride metabolic process] which results in increased abundance of Triglycerides]]], in Hep G2 Cells (PMID 38191086)

Compound: Oleic Acid (MeSH D019301)
